Ligand: EB-42486
Type: synthetic organic

Targets:
- leucine rich repeat kinase 2 [LRRK2] (inhibitor, inhibition; pIC50 8.5; human; PMID 33197196)
- leucine rich repeat kinase 2 [LRRK2] (inhibitor, inhibition; pIC50 6.0; human; PMID 33197196)